MetR regulon
Actinobacillus pleuropneumoniae serovar 7 str. AP76, RegPrecise 3

Biological process: Methionine biosynthesis
Effector: Homocysteine
Regulator family: LysR
Regulator locus tag: APP7_1216
Regulog: MetR - Pasteurellales
Regulator type: Transcription factor
Regulation mode: repressor (activator)
Size: 7 genes in 7 operons
Method: comparative genomics reconstruction; positions are relative to the first gene's start codon

Regulated operons:
- HI0736. Site: ATGACATATTTTCAT at -70 (score 4.9). Genes: HI0736 (APP7_1441): hypothetical sodium-dependent transporter.
- metE2. Sites: ATTATTTTTATTCAT at -139 (score 4.8); ATGAATATAATTCAT at -104 (score 5.5). Genes: metE2 (APP7_0911): Methionine synthase II, vitamin-B12 independent (EC 2.1.1.14).
- metE2-2. Site: ATGAATTAATTTCAT at -121 (score 5.5). Genes: metE2-2 (APP7_0324): Methionine synthase II, vitamin-B12 independent (EC 2.1.1.14).
- metE. Site: ATTAATATGTTTCAT at -131 (score 4.9). Genes: metE (APP7_1214): 5-methyltetrahydropteroyltriglutamate--homocysteine methyltransferase (EC 2.1.1.14).
- metR. Site: ATGAATTATTTACAT at -13 (score 4.8). Genes: metR (APP7_1216): Homocysteine-responsive transcriptional regulator of methionine metabolism, LysR family.
- glyA. Site: ATTAATTTTTTTCAT at -153 (score 5.2). Genes: glyA (APP7_0213): Serine hydroxymethyltransferase (EC 2.1.2.1).
- metF. Sites: ATGAATTATATTCAT at -139 (score 5.5); ATGAATAAAAATAAT at -104 (score 4.8). Genes: metF (APP7_0912): 5,10-methylenetetrahydrofolate reductase (EC 1.5.1.20).
